Opsins

Organism: Homo sapiens
Source: Reactome R-HSA-419771

Opsins are light-sensitive, 35-55 kDa membrane-bound G protein-coupled receptors of the retinylidene protein family found in photoreceptor cells of the retina. Five classical groups of opsins are involved in vision, mediating the conversion of a photon of light into an electrochemical signal, the first step in the visual transduction cascade (Terakita A, 2005; Nickle B and Robinson PR, 2007). Another opsin found in the mammalian retina, melanopsin, is involved in circadian rhythms and pupillary reflex but not in image-forming (Hankins MW et al, 2008; Kumbalasiri T and Provencio I, 2005). Guanine nucleotide-binding proteins (G proteins) are involved as modulators or transducers in various transmembrane signaling systems. The G protein transducin, encoded by GNAT genes, is one of the transducers of a visual impulse that performs the coupling between rhodopsin and cGMP-phosphodiesterase. Defects in GNAT1 are the cause of congenital stationary night blindness autosomal dominant type 3, also known as congenital stationary night blindness Nougaret type. Congenital stationary night blindness is a non-progressive retinal disorder characterized by impaired night vision (Dryja TP et al, 1996). Defects in GNAT2 are the cause of achromatopsia type 4 (ACHM4). Achromatopsia is an autosomal recessively inherited visual disorder that is present from birth and that features the absence of color discrimination (Kohl S et al, 2002).
References, PMID: 15774036, 12077706, 16005867, 17726575, 18054803, 8673138

Part of: Class A/1 (Rhodopsin-like receptors)

Steps (the source gives no order):

Step 1: Light stimulates opsin receptors
Light-sensing opsins [photoreceptor disc membrane] + Photon [extracellular region] -> Opsins:photon [photoreceptor disc membrane]
Rhodopsin (encoded by the human gene OPN2) (Nathans J and Hogness DS, 1984) is expressed in rod photoreceptor cells used in night vision. In humans, three opsins are expressed in cone cells used for colour vision. The opsin 1 gene OPN1MW encodes a protein called green cone photopigment or medium-wave-sensitive opsin (Nathans J et al, 1986). Defects in OPN1MW are the cause of partial colorblindness called deuteranopia (Winderickx J et al, 1992).
The opsin 1 gene OPN1LW encodes a protein called red cone photopigment or long-wavelength sensitive opsin (Nathans J et al, 1986). Defects in this gene are the cause of partial colorblindness (protanopia) (Winderickx J et al, 1992). The opsin 1 gene OPN1SW encodes for blue-sensitive opsins (BOP) (Nathans J et al, 1986). A deficiency in function or numbers (or both) of BOP results in a selective deficiency of blue spectral sensitivity. This is called Tritanopia, an autosomal dominant genetic disorder of human vision (Weitz CJ et al, 1992).
The human gene OPN3 encodes opsin 3 (encephalopsin, panopsin) (Blackshaw S and Snyder SH, 1999). It is strongly expressed in brain and testis with features of a classical photoreceptive opsin. The human gene OPN5 encodes opsin 5, which is expressed in the eye, brain, testes, and spinal cord (Tarttelin EE et al, 2003).
The visual pigment-like receptor peropsin (RRH) is found only in the eye, where it is localized to the retinal pigment epithelium (RPE) (Sun H et al, 1997). In the RPE, it is localized to the microvilli that surround the photoreceptor outer segments. It may play a role in RPE physiology, either by detecting light directly or by monitoring the concentration of retinoids or other photoreceptor-derived compounds.
The putative RPE-retinal G protein coupled receptor (RGR) (Shen D et al, 1994) covalently binds both all-trans- and 11-cis-retinal after reduction by sodium borohydride. The 32-kDa receptor binds all-trans-retinal preferentially, rather than the 11-cis isomer. Defects in RGR are a cause of autosomal recessive retinitis pigmentosa (ARRP). RP leads to degeneration of retinal photoreceptor cells (Morimura H et al, 1999).
Transducin (also called Gt) is a heterotrimeric G protein that is naturally expressed in vertebrate retina rods and cones and couple with these opsins to mediate the stimulation of cGMP hydrolysis.
Where:
  Light-sensing opsins = any of RHO, OPN1LW, OPN1MW, OPN1SW, OPN3, OPN5, RGR, RRH
  Opsins:photon = complex of Light-sensing opsins, Photon
References, PMID: 9275222, 10234000, 14623103, 1557123, 10581022, 7947717, 1302020, 2937147, 6589631, 1531728
Leads on, in another pathway, to: Opsins binds G alpha-t (in G alpha (i) signalling events)

Step 2: Melanospin is stimulated by light
OPN4 [photoreceptor disc membrane] + Photon [extracellular region] -> Melanospin:photon [photoreceptor disc membrane]
Melanopsin (Opsin-4) (Provencio I et al, 2000) is a member of the opsin family encoded by the OPN4 gene. It is found in specialized photosensitive ganglion cells of the retina that are involved in the regulation of circadian rhythms, pupillary light reflex, and other non-visual responses to light. Melanopsin is expressed only in the retina and there, only in 1-2% of the ganglion cells. The effects of melanopsin are mediated by coupling to Gq/11 proteins which results in increased intracellular calcium levels (Qiu X et al, 2005).
Where:
  Melanospin:photon = complex of OPN4, Photon
References, PMID: 10632589, 15674243
Leads on, in another pathway, to: Liganded Gq-activating GPCRs bind inactive heterotrimeric Gq (in G alpha (q) signalling events)

Genes (9): OPN1LW, OPN1MW, OPN1SW, OPN3, OPN4, OPN5, RGR, RHO, RRH